Alveolar Epithelial Type II Cells Activate Alveolar Macrophages and Mitigate P. Aeruginosa Infection
Alveolar Epithelial Type II Cells Activate Alveolar Macrophages and Mitigate P. Aeruginosa Infection. Shibichakravarthy Kannan, et al. PLoS One. 2009;4(3):e4891. PMC2654511, F7

AECII cells initiate an immunity to boost AM anti-infection function. The chemokine MCP-1 seems a crucial factor in this cell-cell cross-talk, which may be initiated by lipid rafts and regulated by Lyn. While boosting MCP-1 production through NFκB pathway, Lyn may contain excessive production of MIP-2α as another mechanism to keep the inflammation response in control.

Text mining of the figure suggests these Homo sapiens genes: NFKB1, CCL2, REL, RELB, LYN, RELA, NFKB2
